# sws, swiss cheese (Drosophila melanogaster)

Lipid-related gene in the LIPID MAPS Proteome Database (LMP009049). Gene ID 31716. UniProt Q9U969, E1JJF4.

Synonyms: CG2212; Dmel\CG2212; olfE; Sws
Map Location: 7D1-7D1
Similarity: Contains patatin domain.
GO function: lysophospholipase activity (IEA)
GO process: phosphatidylcholine metabolic process (IEA)
Domains: Acyl transferase/acyl hydrolase/lysophospholipase; Cyclic nucleotide-binding domain; Cyclic nucleotide-binding-like; Lysophospholipase patatin, conserved site; Patatin/Phospholipase A2-related; RmlC-like jelly roll fold